D-allose degradation

Organism: Escherichia coli K-12 MG1655
Source: EcoCyc 27.1

Identifier: PWY0-44
Synonyms: D-allose catabolism
Pathway class: Sugar Degradation
Linked pathways: β-D-fructofuranose 6-phosphate -> glycolysis I (from glucose 6-phosphate); D-allopyranose -> D-allose ABC transporter
Evidence: experimental
References: PMID 10559180, 9401019

Summary:
E. coli can utilize D-allose as the sole source of carbon for growth. D-allose is transported into the cell in unphosphorylated form via the D-allose ABC transporter. AlsK, the D-allose kinase which phosphorylates D-allose, is not essential for this pathway [PMID 10559180], possibly because there are several other sugar kinases with ambiguous substrate specificity within the E. coli genome that may supply this activity [PMID 16086580]. Allose-6-phosphate isomerase and allulose-6-phosphate 3-epimerase catalyze the remaining reactions. The functions of both enzymes were initially only identified by sequence similarity and mutant phenotype rather than biochemical studies [PMID 9401019, 10559180], but both have now been purified and studied [PMID 18640127, 18700786].

Reactions in order:
1. D-allopyranose + ATP => H+ + aldehydo-D-allose 6-phosphate + ADP (EC 2.7.1.55; ALLOSE-KINASE-RXN)
   enzyme: D-allose kinase, encoded by alsK (b4084); Km ATP 490 µM; evidence: computational, experimental, PMID 9401019, 16086580, 17979299. Note: The Kcat with D-glucose as the substrate is about 10-fold lower than with D-allose as the substrate [PMID 16086580].
2. aldehydo-D-allose 6-phosphate <=> D-allulose 6-phosphate (EC 5.3.1; RXN0-303)
   enzyme: allose-6-phosphate isomerase, encoded by rpiB (b4090); Km aldehydo-D-allose 6-phosphate 500 µM; evidence: experimental, PMID 10559180, 18640127
3. D-allulose 6-phosphate => β-D-fructofuranose 6-phosphate (EC 5.1.3; RXN0-304)
   enzyme: D-allulose-6-phosphate 3-epimerase, encoded by alsE (b4085); cofactors: Co2+; Km D-allulose 6-phosphate 1600 µM; evidence: computational, experimental, PMID 10559180, 18700786

Genes (3): alsK, rpiB, alsE
